# Hydroxyanthraquinone
KEGG compound C02980
Also called: 1-Hydroxyanthraquinone

## Properties
- Formula: C14H8O3
- Exact mass: 224.0473
- Mol weight: 224.21

## Reactions
- UDP-glucose + Hydroxyanthraquinone <=> UDP + Glucosyloxyanthraquinone (R04108, EC 2.4.1.181)

## Classification
- Lipids > PK  Polyketides > PK13 Aromatic polyketides > PK1304 Anthracenes and phenanthrenes

## Cross-references
- CAS: 129-43-1
- PubChem: 5890
- ChEBI: 28877
- KNApSAcK: C00038191
- NIKKAJI: J53.422F
